Type: protein
Organism: Homo sapiens

Curated causal relations that act on it:
CALM1 (Calmodulin-1) up-regulates the activity of [this protein] by binding.
  Evidence (PMID 14701738; Rattus norvegicus): Inhibition of voltage-gated calcium channels by [this protein] requires GTP and calmodulin binding, but not phosphorylation of serine 261 or 289. Calmodulin binding in the C-terminal extension of [this protein] is required for maximal inhibition of HVA Ca2+ channels by ectopically expressed [this protein], as determined by measurement of electrical activity in primary neurons and by Ca2+-evoked secretion in PC12 cells.

CALM2 (Calmodulin-2) up-regulates the activity of [this protein] by binding.
  Evidence (PMID 14701738; Rattus norvegicus, PC-12 cell): Inhibition of voltage-gated calcium channels by [this protein] requires GTP and calmodulin binding, but not phosphorylation of serine 261 or 289. Calmodulin binding in the C-terminal extension of [this protein] is required for maximal inhibition of HVA Ca2+ channels by ectopically expressed [this protein], as determined by measurement of electrical activity in primary neurons and by Ca2+-evoked secretion in PC12 cells.

CALM3 (Calmodulin-3) up-regulates the activity of [this protein] by binding.
  Evidence (PMID 14701738; Rattus norvegicus, PC-12 cell): Inhibition of voltage-gated calcium channels by [this protein] requires GTP and calmodulin binding, but not phosphorylation of serine 261 or 289. Calmodulin binding in the C-terminal extension of [this protein] is required for maximal inhibition of HVA Ca2+ channels by ectopically expressed [this protein], as determined by measurement of electrical activity in primary neurons and by Ca2+-evoked secretion in PC12 cells.

YWHAG (14-3-3 protein gamma) stabilizes [this protein] by binding.
  Evidence (PMID 14701738; Chlorocebus aethiops): In order to address whether [this protein] binds specific isoforms of 14-3-3, we determined the coassociation of [this protein] and 14-3-3 in the neuroblastoma cell line SY5Y. 14-3-3ζ, -γ, -τ, and -β were observed to bind to [this protein]. 14-3-3-bound [this protein] has a twofold-longer half-life than nonbound [this protein] (Fig. (Fig.6).6). A similar increase in protein stability following 14-3-3 binding has been described for the Wee1 kinase

YWHAQ (14-3-3 protein theta) stabilizes [this protein] by binding.
  Evidence (PMID 14701738; Chlorocebus aethiops): In order to address whether [this protein] binds specific isoforms of 14-3-3, we determined the coassociation of [this protein] and 14-3-3 in the neuroblastoma cell line SY5Y. 14-3-3ζ, -γ, -τ, and -β were observed to bind to [this protein]. 14-3-3-bound [this protein] has a twofold-longer half-life than nonbound [this protein] (Fig. (Fig.6).6). A similar increase in protein stability following 14-3-3 binding has been described for the Wee1 kinase

YWHAZ (14-3-3 protein zeta/delta) stabilizes [this protein] by binding.
  Evidence (PMID 14701738; Chlorocebus aethiops, COS-7 cell): In order to address whether [this protein] binds specific isoforms of 14-3-3, we determined the coassociation of [this protein] and 14-3-3 in the neuroblastoma cell line SY5Y. 14-3-3ζ, -γ, -τ, and -β were observed to bind to [this protein]. 14-3-3-bound [this protein] has a twofold-longer half-life than nonbound [this protein] (Fig. (Fig.6).6). A similar increase in protein stability following 14-3-3 binding has been described for the Wee1 kinase

Regulated entity: GEM
Identifier: P55040
Protein name: GTP-binding protein GEM